A human disease entry

## Genes
- (PKDYS1) SLC6A3 (solute carrier family 6 member 3)
- (PKDYS2) SLC18A2 (solute carrier family 18 member A2)
- (PKDYS3) WARS2 (tryptophanyl tRNA synthetase 2, mitochondrial)

## Pathways
- Dopaminergic synapse (hsa04728)
- Neuroactive ligand signaling (hsa04082)

## Networks
- Dopamine and serotonin metabolism (nt06028)
- Neuroactive ligand signaling (nt06544)

The disease described above: Infantile-onset parkinsonism-dystonia
KEGG disease H02676
Category: Nervous system disease

Infantile-onset parkinsonism-dystonia (PKDYS) is a heterogeneous group of inherited disorders characterized by abnormal movements, including parkinsonism, dystonia, and developmental delay.

## Classification
- Human diseases in ICD-11 classification > 08 Diseases of the nervous system > Movement disorders > 8A02  Dystonic disorders
- Pathway-based classification of diseases > Amino acid metabolism > nt06028  Dopamine and serotonin metabolism
- Pathway-based classification of diseases > Cellular process > nt06544  Neuroactive ligand signaling

## Cross-references
- ICD-11: 8A02.12
- MeSH: C567730
- OMIM: 613135 618049 619738

## References
- Kurian MA et al. Homozygous loss-of-function mutations in the gene encoding the dopamine transporter are associated with infantile parkinsonism-dystonia. J Clin Invest 119:1595-603 (2009) PMID:19478460 [PKDYS1]
- Rilstone JJ et al. Brain dopamine-serotonin vesicular transport disease and its treatment. N Engl J Med 368:543-50 (2013) PMID:23363473 [PKDYS2]
- Skorvanek M et al. WARS2 mutations cause dopa-responsive early-onset parkinsonism and progressive myoclonus ataxia. Parkinsonism Relat Disord 94:54-61 (2022) PMID:34890876 [PKDYS3]
